Carbon
Pimephales promelas, Comparative Toxicogenomics Database, MeSH D002244

Interactions in context:
- Carbon inhibits the reaction [lead nitrate results in increased expression of FTH1 mRNA] (PMID 18346799)
- Carbon inhibits the reaction [lead nitrate results in increased expression of G6PD mRNA] (PMID 18346799)
- Carbon inhibits the reaction [lead nitrate results in increased expression of HBB mRNA] (PMID 18346799)
